Cobalt-precorrin 6 (cpd08372) in ModelSEED biochemistry

formula C44H45CoN4O16, charge -7, mass 945.0; SMILES C[C@]1(CC(=O)[O-])C(CCC(=O)[O-])=C2C[C@@]3(C)C(CC(=O)[O-])=C(CCC(=O)[O-])C4=[N+]3[Co-2]35[N]6C(=CC1=[N+]23)[C@@H](CCC(=O)[O-])[C@](C)(CC(=O)[O-])[C@]6(C)C1=C(CC(=O)[O-])[C@@](C)(CCC(=O)[O-])C(=[N+]15)C4; InChIKey FAMOYHDWDVNNCT-IICGDJHVSA-F

Synonyms: Co-precorrin-6A; Cobalt-precorrin 6A; cobalt-precorrin-6A; cobalt-precorrin-6x

KEGG C11542; MetaCyc CPD-9043; ChEBI 60064; BiGG copre6

Formed in:
- H2O + S-Adenosyl-L-methionine + Cobalt-precorrin 5 <=> S-Adenosyl-homocysteine + 2 H+ + Acetaldehyde + Cobalt-precorrin 6 (rxn04049, EC 2.1.1.-)
- S-Adenosyl-L-methionine + Cobalt-precorrin 5B <=> S-Adenosyl-homocysteine + 2 H+ + Cobalt-precorrin 6 (rxn07587, EC 2.1.1.195)
- NAD + Co-precorrin-6B <=> NADH + H+ + Cobalt-precorrin 6 (rxn48999)
- S-Adenosyl-L-methionine + Co-precorrin-5B <=> S-Adenosyl-homocysteine + H+ + Cobalt-precorrin 6 (rxn49764)
Consumed in:
- NADPH + 2 H+ + Cobalt-precorrin 6 <=> NADP + Cobalt-precorrin 6B (rxn04050, EC 1.3.1.54)
- NADH + 2 H+ + Cobalt-precorrin 6 <=> NAD + Cobalt-precorrin 6B (rxn39513, EC 1.3.1.106)